Type: protein
Organism: Homo sapiens

Targets:
1. [this protein] down-regulates the activity of HSP90AA1 by binding. PMID 27353360
2. [this protein] down-regulates the activity of HSP90AB1 by binding. PMID 27353360

Regulator: FNIP1
Identifier: Q8TF40
Protein name: Folliculin-interacting protein 1